IGKV4-1 (Homo sapiens): relations recorded in Comparative Toxicogenomics Database

IGKV4-1 is affected by 2,2',4,4'-Tetrabromodiphenyl ether [PMID 31675489]; 2,4,6-tribromophenol [PMID 31675489]; Vincristine [PMID 23649840]; bisphenol A [PMID 31675489]; formaldehyde [PMID 23649840]; methyl methanesulfonate [PMID 23649840].